Schematic model of LH/hCG-mediated mTORC1 signaling in T-I cells
Human Chorionic Gonadotropin Stimulates Theca-Interstitial Cell Proliferation and Cell Cycle Regulatory Proteins by a cAMP-Dependent Activation of AKT/mTORC1 Signaling Pathway. Murugesan Palaniappan, et al. Mol Endocrinol. 2010 Sep;24(9):1782-1793. PMC2940479, Figure 8

A schematic model of LH/hCG-mediated mTORC1 signaling in T-I cells. The results of the present study support the schematic model in which LH/hCG signal triggers cAMP production, leading to activation of PI3K to promote AKT phosphorylation. This leads to inactivation of TSC2 by phosphorylating the Thr1462 residue and consequently the activation of mTORC1 signaling. mTORC1 enhances the phosphorylation of 4EBP-1 and S6K1, which activates the rpS6 and consequently increases the translational machinery. The cell cycle regulatory proteins CDK4, cyclin D3, and PCNA are up-regulated via increased translation. An increase in cell cycle regulatory proteins leads to theca cell proliferation.

Candidate Homo sapiens genes, from OCR of the figure and alias matching: PIK3CA, PIK3CB, PIK3CD, ADCY10, ADCY1, ADCY9, ADCY4, PIK3R4, PIK3R3, AKT1, PIK3R5, ADCY8, ADCY6, ADCY7, PIK3R6, ADCY3, PIK3CG, ADCY5, RHEB, ADCY2
